A KEGG ortholog group

Pathways:
Wnt signaling pathway (map04310)

Diseases:
Palmoplantar hyperkeratosis with squamous cell carcinoma of skin and sex reversal (H02318)

This ortholog is R-spondin 1.
KEGG ortholog K19471
Symbol: RSPO1

Genes in model organisms:
Homo sapiens (human): RSPO1
Mus musculus (house mouse): Rspo1
Rattus norvegicus (rat): Rspo1
Danio rerio (zebrafish): rspo1

References:
Kim KA et al. Mitogenic influence of human R-spondin1 on the intestinal epithelium. Science 309:1256-9 (2005) doi:10.1126/science.1112521
Glinka A et al. LGR4 and LGR5 are R-spondin receptors mediating Wnt/beta-catenin and Wnt/PCP signalling. EMBO Rep 12:1055-61 (2011) doi:10.1038/embor.2011.175
Gong X et al. LGR6 is a high affinity receptor of R-spondins and potentially functions as a tumor suppressor. PLoS One 7:e37137 (2012) doi:10.1371/journal.pone.0037137
